MNXR170524: reaction in the MetaNetX namespace

Reaction: GDP (MNXM1103285) + a mannosylinositol-1-phospho-N-(2-hydroxyacyl)-4R-hydroxysphingoid base (MNXM157705) + H(+) (MNXM1) = GDP-alpha-D-mannose (MNXM1104188) + an inositol-1-phospho-N-(2-hydroxyacyl)-4R-hydroxysphingoid base (MNXM729780)
Mass and charge balanced.
Compounds:
- GDP (MNXM1103285; chebi:58189), C10H12N5O11P2, charge -3, SMILES NC1=NC2=C(N=CN2[C@@H]2O[C@H](COP(=O)([O-])OP(=O)([O-])[O-])[C@@H](O)[C@H]2O)C(=O)N1
- a mannosylinositol-1-phospho-N-(2-hydroxyacyl)-4R-hydroxysphingoid base (MNXM157705; chebi:74994), C18H31NO18P*2, charge -1, SMILES [*]C(O)C(=O)N[C@@H](COP(=O)([O-])O[C@@H]1[C@H](O)[C@H](O)[C@@H](O)[C@H](O)[C@H]1OC1O[C@H](CO)[C@@H](O)[C@H](O)[C@@H]1O)[C@H](O)[C@@H]([*])O
- H(+) (MNXM1; mnx:PROTON), H, charge 1, SMILES [H+]
- GDP-alpha-D-mannose (MNXM1104188; chebi:57527), C16H23N5O16P2, charge -2, SMILES NC1=NC2=C(N=CN2[C@@H]2O[C@H](COP(=O)([O-])OP(=O)([O-])O[C@H]3O[C@H](CO)[C@@H](O)[C@H](O)[C@@H]3O)[C@@H](O)[C@H]2O)C(=O)N1
- an inositol-1-phospho-N-(2-hydroxyacyl)-4R-hydroxysphingoid base (MNXM729780; chebi:74596), C12H21NO13P*2, charge -1, SMILES [*]C(O)C(=O)N[C@@H](COP(=O)([O-])O[C@@H]1[C@H](O)[C@H](O)[C@@H](O)[C@H](O)[C@H]1O)[C@H](O)[C@@H]([*])O

The same reaction in each source database:
- Rhea 55536: an inositol-1-phospho-N-(2-hydroxyacyl)-4R-hydroxysphingoid base + GDP-alpha-D-mannose = a mannosylinositol-1-phospho-N-(2-hydroxyacyl)-4R-hydroxysphingoid base + GDP + H(+)
